SECTM1 (secreted and transmembrane 1)
Signalling relations curated in SPIKE. Organism: Homo sapiens.

- Interacts with: SECTM1 (IP) [PMID 16339411]; SECTM1 (IP) [PMID 16339411]